L-isoleucine biosynthesis in Nitratidesulfovibrio vulgaris (strain DSM 19637 / Miyazaki F) (Desulfovibrio vulgaris)

Class: Amino-acid biosynthesis

Sub-pathway: L-isoleucine from 2-oxobutanoate
Step 2 of 4: Ketol-acid reductoisomerase (NADP(+)), gene ilvC (DvMF_0155), UniProt B8DNQ9, EC 1.1.1.86
  (2R)-2,3-dihydroxy-3-methylbutanoate + NADP(+) = (2S)-2-acetolactate + NADPH + H(+) [RHEA:22068]
  (2R,3R)-2,3-dihydroxy-3-methylpentanoate + NADP(+) = (S)-2-ethyl-2-hydroxy-3-oxobutanoate + NADPH + H(+) [RHEA:13493]
  Cofactors: Mg(2+)
  Function: Involved in the biosynthesis of branched-chain amino acids (BCAA). Catalyzes an alkyl-migration followed by a ketol-acid reduction of (S)-2-acetolactate (S2AL) to yield (R)-2,3-dihydroxy-isovalerate. In the isomerase reaction, S2AL is rearranged via a Mg-dependent methyl migration to produce 3-hydroxy-3-methyl-2-ketobutyrate (HMKB). In the reductase reaction, this 2-ketoacid undergoes a metal-dependent reduction by NADPH to yield (R)-2,3-dihydroxy-isovalerate.
  Evidence for the pathway: by sequence model
Step 3 of 4: Dihydroxy-acid dehydratase, gene ilvD (DvMF_2034), UniProt B8DMM1, EC 4.2.1.9
  (2R)-2,3-dihydroxy-3-methylbutanoate => 3-methyl-2-oxobutanoate + H2O [RHEA:24809]
  (2R,3R)-2,3-dihydroxy-3-methylpentanoate => (S)-3-methyl-2-oxopentanoate + H2O [RHEA:27694]
  Cofactors: [2Fe-2S] cluster, Mg(2+)
  Function: Functions in the biosynthesis of branched-chain amino acids. Catalyzes the dehydration of (2R,3R)-2,3-dihydroxy-3-methylpentanoate (2,3-dihydroxy-3-methylvalerate) into 2-oxo-3-methylpentanoate (2-oxo-3-methylvalerate) and of (2R)-2,3-dihydroxy-3-methylbutanoate (2,3-dihydroxyisovalerate) into 2-oxo-3-methylbutanoate (2-oxoisovalerate), the penultimate precursor to L-isoleucine and L-valine, respectively.
  Evidence for the pathway: by sequence model
